# FEZF2
Type: protein
Organism: Homo sapiens
Identifier: Q8TBJ5
Protein name: Fez family zinc finger protein 2

Curated causal relations that act on it:
1. TBR1 (T-box brain protein 1) represses the expression of FEZF2 by transcriptional regulation.
  Evidence (PMID 21228164; neuron): We found that TBR1 promotes the identity of corticothalamic neurons and represses subcerebral fates through reducing expression of Fezf2 and CTIP2. (3) Chromatin immunoprecipitation analysis using TBR1 antibodies showed that TBR1 bound to a conserved region in the Fezf2 gene.